Caption: Inhibition of P2X4R in the acute phase could mitigate the effects of M1 transition allowing the appearance of the M2 phenotype: We propose this model considering that in the early stage P2X4 receptors contribute to maintain the M1 phenotype through TNF-α and BDNF signaling. Also, during a final stage, P2X4 may contribute to maintaining M2 phenotype by NFκB pathway.
Paper: Microglial Activation Modulated by P2X4R in Ischemia and Repercussions in Alzheimer’s Disease. Carolina Castillo, et al. Front Physiol. 2022;13:814999. PMC8904919, F1
Pathway figure: Microglial Activation Modulated by P2X4R in Ischemia and Repercussions in Alzheimer’s Disease
